MNXR118384: reaction in the MetaNetX namespace

Reaction: porifersta-7,25(27)-dienol (MNXM1368676) + H(+) (MNXM1) + NADPH (MNXM738702) = NADP(+) (MNXM5) + poriferast-7-en-3beta-ol (MNXM81621)
Mass and charge balanced.
Compounds:
- porifersta-7,25(27)-dienol (MNXM1368676; metacycM:CPD-14902), C29H48O, charge 0, SMILES C=C(C)[C@@H](CC)CC[C@@H](C)[C@H]1CC[C@H]2C3=CC[C@H]4C[C@@H](O)CC[C@]4(C)[C@H]3CC[C@]12C
- H(+) (MNXM1; mnx:PROTON), H, charge 1, SMILES [H+]
- NADPH (MNXM738702; chebi:57783), C21H26N7O17P3, charge -4, SMILES NC(=O)C1=CN([C@@H]2O[C@H](COP(=O)([O-])OP(=O)([O-])OC[C@H]3O[C@@H](N4C=NC5=C4N=CN=C5N)[C@H](OP(=O)([O-])[O-])[C@@H]3O)[C@@H](O)[C@H]2O)C=CC1
- NADP(+) (MNXM5; chebi:58349), C21H25N7O17P3, charge -3, SMILES NC(=O)C1=CC=C[N+]([C@@H]2O[C@H](COP(=O)([O-])OP(=O)([O-])OC[C@H]3O[C@@H](N4C=NC5=C4N=CN=C5N)[C@H](OP(=O)([O-])[O-])[C@@H]3O)[C@@H](O)[C@H]2O)=C1
- poriferast-7-en-3beta-ol (MNXM81621; chebi:173016), C29H50O, charge 0, SMILES CC[C@@H](CC[C@@H](C)[C@H]1CC[C@H]2C3=CC[C@H]4C[C@@H](O)CC[C@]4(C)[C@H]3CC[C@]12C)C(C)C
EC numbers: 1.3.1

The same reaction in each source database:
- MetaCyc RXN-13893: porifersta-7,25(27)-dienol + H+ + NADPH => 22-dihydrochondrillasterol + NADP+
- ModelSEED rxn45397: NADPH + H+ + porifersta-7,25(27)-dienol = NADP + 22-dihydrochondrillasterol
